(3S)-2,3-epoxy-2,3-dihydrosqualene mutase (cyclizing, tirucalla-7,24-dien-3beta-ol-forming)
KEGG reaction R09916

Equation
(S)-2,3-Epoxysqualene <=> Tirucalla-7,24-dien-3beta-ol

Compounds
* (S)-2,3-Epoxysqualene (C01054, C30H50O)
* Tirucalla-7,24-dien-3beta-ol (C20195, C30H50O)

Substrate-product pairs
* (S)-2,3-Epoxysqualene / Tirucalla-7,24-dien-3beta-ol (RC02721)

Pathways
* Sesquiterpenoid and triterpenoid biosynthesis (map00909)

Enzymes
* tirucalladienol synthase (EC 5.4.99.56)

Orthologs
* tirucalladienol synthase (PEN3, K16205): Arabidopsis PEN3
